Interplay between gibberellic acid (GA), ethylene and jasmonic acid (JA) in terms of their roles in flower development
“Bud to bloom”—hormonal coordination in floral initiation. R. Baral, et al. Plant Biol (Stuttg). 2025 Aug 25;27(7). PMC12631531, F2

Interplay between gibberellic acid (GA), ethylene and jasmonic acid (JA) in terms of their roles in flower development. ETHYLENE RESPONSE FACTOR (ERF), such as ERF1, negatively regulates floral transition through repression of FLOWERING LOCUS T (FT), which activates the central floral integrator SUPPRESSOR OF OVEREXPRESSION OF CONTANS1 (SOC1). Photoperiod induces floral organ identity genes APETELA3 (AP3) and PISTILLATA (PI) through activation of PHYTOCHROME (PHY) INTERACTING FACTOR (PIFs). Furthermore, photoperiod‐dependent induction of TF ERF12 has been reported to regulate floral organogenesis positively, but delays floral transition, which is most likely repressing expression of FT. Ethylene signalling TFs, ETHYLENE INSENSITIVE3 (EIN3) and its homologue EIN3 LIKE1 (EIL1), physically associate with FLOWERING LOCUS D (FLD) and inhibit flowering through transcriptional activation of floral repressor FLOWERING LOCUS C (FLC). Ethylene production enhances ethylene signalling by inhibiting its negative regulator CONSTITUTIVE TRIPLE RESPONSE1 (CTR1) and increasing its master transcriptional positive regulator EIN3. The antagonistic effect of activated ethylene signalling on bioactive GA is modulated via CTR1/EIN3‐dependent ethylene response pathway. In response to GAs, GIBBERELLIN INSENSITIVE ASSOCIATED FACTOR1 (GAF1) interacts with TOPELESS‐RELATED (TPR) and forms a co‐repressor complex to induce expression of FT and SOC1 by repressing flowering negative regulators such as SHORT VEGETATIVE PHASE (SVP), EARLY FLOWERING3 (ELF3), and TEMPRANILLO1 (TEM1). The KNOTTED‐LIKE HOMEOBOX (KNOX) maintains the fate of SAM and creates link with the GA biosynthesis pathway through repression of GA biosynthetic gene GA20‐OXIDASE. The binding of GA to its receptor GA INSENSITVE DWARF1 (GID1) enhances the interaction between GID1 and DELLA repressor proteins, resulting in rapid degradation of DELLA through requirement for specific ubiquitin E3 ligase complex (SCFSLY1/GID2) for polyubiquitination and subsequent degradation by the 26S proteasome. DELLA proteins repress expression of the floral central regulators SOC1 and LFY, thereby inhibiting floral transition. Furthermore, DELLA supresses expression of JA biosynthetic genes, such as DEFECTIVE IN ANTHER DEHISCENCE1 (DAD1) and LIPOXYGENASE (LOX), connecting the flowering network between GA and JA. JA negatively regulates flowering through repression of FT. The expression of FT is supressed by AP2 TFs TARGET OF EAT (TOE1 and TOE2), which are liberated through JA receptor CORONATINE INSENSITIVE1 (COI1)‐dependent degradation of the jasmonate‐ZIM domain (JAZ) repressor. Similarly, JA promotes filament elongation through MYB21/24, elucidating its role in floral organogenesis. Activation is indicated with a ‘sharp arrow’ (→), while inhibition indicated with a ‘blunt arrow’ (┴), and regulation restriction is depicted with cross (✖). Broken lines indicate indirect manipulation of a process or unknown mechanism. Images were created with BioRender.com

Text mining of the figure suggests these Homo sapiens genes: ELF3, DAD1
